Pathway: S-adenosylmethioninamine biosynthesis
Organism: Bacillus subtilis (strain 168)

Class: Amine and polyamine biosynthesis

Sub-pathway: S-adenosylmethioninamine from S-adenosyl-L-methionine
Step 1 of 1: S-adenosylmethionine decarboxylase proenzyme, gene speH (BSU29010), UniProt O34426, EC 4.1.1.50
  S-adenosyl-L-methionine + H(+) = S-adenosyl 3-(methylsulfanyl)propylamine + CO2 [RHEA:15981]
  Cofactors: pyruvate
  Evidence for the pathway: by sequence model
